Organism: Arabidopsis thaliana
Source: PlantGSEA

Genes (6):
- UGT73B4 (UDP-glycosyltransferase 73B4)
- UGT73C1 (UDP-glucosyl transferase 73C1)
- UGT74E2 (Uridine diphosphate glycosyltransferase 74E2)
- UGT73C6 (UDP-glucosyl transferase 73C6)
- UGT73B5 (UDP-glucosyl transferase 73B5)
- UGT73B2 (UDP-glucosyltransferase 73B2)

Set: 246-TRINITROTOLUENE_DEGRADATION
2,4,6-trinitrotoluene degradation
Collection: other
